MAP3K14 (Homo sapiens): relations recorded in INOH
These relations were computed from reaction records, so a cited paper may support only one of the underlying steps. Where INOH names a whole class, such as kinases, every member is listed, tested or not.

MAP3K14 changes the state of AKT1 [PMID 13678960, 15996891, 16303314]; AKT2 [PMID 13678960, 15996891, 16303314]; AKT3 [PMID 13678960, 15996891, 16303314].
MAP3K14 controls phosphorylation of AKT1 [PMID 15996891, 16303314]; AKT2 [PMID 15996891, 16303314]; AKT3 [PMID 15996891, 16303314].